RHEA:67284: (2R,4S,6E,8E,10E)-1-(4-hydroxy-5-methylidene-2-oxo-2,5-dihydrofuran-3-yl)-2,4-dimethyldodeca-6,8,10-triene-1,5-dione = (1R,3R,6S,7E,10S,12R)-17-hydroxy-3,10,12-trimethyl-16-oxatricyclo[12.2.1.0(1,6)]heptadeca-4,7,14(17)-triene-9,13,15-trione

Left side:
- (2R,4S,6E,8E,10E)-1-(4-hydroxy-5-methylidene-2-oxo-2,5-dihydrofuran-3-yl)-2,4-dimethyldodeca-6,8,10-triene-1,5-dione [4-[(2R,4S,6E,8E,10E)-2,4-dimethyl-5-oxododeca-6,8,10-trienoyl]-2-methylidene-5-oxo-2,5-dihydrofuran-3-olate]: CHEBI:169929; formula C19H21O5, charge -1; SMILES C=C1OC(=O)C(C(=O)[C@H](C)C[C@H](C)C(=O)/C=C/C=C/C=C/C)=C1[O-]
Right side:
- (1R,3R,6S,7E,10S,12R)-17-hydroxy-3,10,12-trimethyl-16-oxatricyclo[12.2.1.0(1,6)]heptadeca-4,7,14(17)-triene-9,13,15-trione [(1R,3R,6S,7E,10S,12R)-3,10,12-trimethyl-9,13,15-trioxo-16-oxatricyclo[12.2.1.01,6]heptadeca-4,7,14(17)-trien-17-olate]: CHEBI:169927; formula C19H21O5, charge -1; SMILES C[C@@H]1C[C@H](C)C(=O)/C=C/[C@@H]2C=C[C@H](C)C[C@@]23OC(=O)C(=C3[O-])C1=O
Reaction SMILES (left to right): C=C1OC(=O)C(C(=O)[C@H](C)C[C@H](C)C(=O)/C=C/C=C/C=C/C)=C1[O-]>>C[C@@H]1C[C@H](C)C(=O)/C=C/[C@@H]2C=C[C@H](C)C[C@@]23OC(=O)C(=C3[O-])C1=O
Status: approved, chemically balanced.

Literature: PMID:27140661
